TGF-beta-receptor II-TGF-beta1 complex

Organism: Homo sapiens

Subunits:
Transforming growth factor beta-1 (TGFB1, UniProt P01137). Multifunctional protein that controls proliferation, differentiation and other functions in many cell types. Many cells synthesize TGFB1 and have specific receptors for it. It positively and negatively regulates many other growth factors. It plays an important role in bone remodeling as it is a potent stimulator of osteoblastic bone formation, causing chemotaxis, proliferation and differentiation in committed osteoblasts. Can promote either T-helper 17 cells (Th17) or regulatory T-cells (Treg) lineage differentiation in a concentration-dependent manner. At high concentrations, leads to FOXP3-mediated suppression of RORC and down-regulation of IL-17 expression, favoring Treg cell development. At low concentrations in concert with IL-6 and IL-21, leads to expression of the IL-17 and IL-23 receptors, favoring differentiation to Th17 cells.
TGF-beta receptor type-2 (TGFBR2, UniProt P37173), EC 2.7.11.30. On ligand binding, forms a receptor complex consisting of two type II and two type I transmembrane serine/threonine kinases. Type II receptors phosphorylate and activate type I receptors which autophosphorylate, then bind and activate SMAD transcriptional regulators. Receptor for TGF-beta